hexadecan-1-ol + dodecanoyl-CoA = hexadecyl dodecanoate + CoA
Rhea reaction RHEA:44136

Participants:
- hexadecan-1-ol: CHEBI:16125; formula C16H34O, charge 0; SMILES CCCCCCCCCCCCCCCCO
- dodecanoyl-CoA [lauroyl-CoA(4−)]: CHEBI:57375; formula C33H54N7O17P3S, charge -4; SMILES CCCCCCCCCCCC(=O)SCCNC(=O)CCNC(=O)[C@H](O)C(C)(C)COP(=O)([O-])OP(=O)([O-])OC[C@H]1O[C@@H](n2cnc3c(N)ncnc32)[C@H](O)[C@@H]1OP(=O)([O-])[O-]
- hexadecyl dodecanoate [palmityl laurate]: CHEBI:84080; formula C28H56O2, charge 0; SMILES CCCCCCCCCCCCCCCCOC(=O)CCCCCCCCCCC
- CoA [coenzyme A(4−)]: CHEBI:57287; formula C21H32N7O16P3S, charge -4; SMILES CC(C)(COP(=O)([O-])OP(=O)([O-])OC[C@H]1O[C@@H](n2cnc3c(N)ncnc32)[C@H](O)[C@@H]1OP(=O)([O-])[O-])[C@@H](O)C(=O)NCCC(=O)NCCS
Reaction SMILES (left to right): CCCCCCCCCCCCCCCCO.CCCCCCCCCCCC(=O)SCCNC(=O)CCNC(=O)[C@H](O)C(C)(C)COP(=O)([O-])OP(=O)([O-])OC[C@H]1O[C@@H](N2C=NC3=C2N=CN=C3N)[C@H](O)[C@@H]1OP(=O)([O-])[O-]>>CCCCCCCCCCCCCCCCOC(=O)CCCCCCCCCCC.CC(C)(COP(=O)([O-])OP(=O)([O-])OC[C@H]1O[C@@H](N2C=NC3=C2N=CN=C3N)[C@H](O)[C@@H]1OP(=O)([O-])[O-])[C@@H](O)C(=O)NCCC(=O)NCCS
Status: approved, chemically balanced.

Enzymes curated in Swiss-Prot (1 proteins, 1 organisms):
- Mycobacterium tuberculosis (strain ATCC 25618 / H37Rv): papA5, Phthiocerol/phthiodiolone dimycocerosyl transferase (P9WIN5; physiological direction left-to-right; experimental; PMID:15070765)

Literature: PMID:15070765
